Alanine, aspartate and glutamate metabolism in Xylella fastidiosa
Subsystem of Oliveira2022 - GSM Model of the Xylella fastidiosa’s_iMS508 (BioModels MODEL2205020002), a genome-scale metabolic model of Xylella fastidiosa. It holds 23 reactions and 24 genes.

1. N-Acetylaspartylglutamylglutamate+H2O<=>N-Acetylaspartylglutamate+L-Glutamate, EC 3.4.17.21
   N-Acetylaspartylglutamylglutamate + H2O <-> L-Glutamate + N-Acetylaspartylglutamate  (extracellular)
   Genes: B9J09_RS10400

2. N-Acetylaspartylglutamate+H2O<=>N-Acetyl-L-aspartate+L-Glutamate, EC 3.4.17.21
   N-Acetylaspartylglutamate + H2O <-> L-Glutamate + N-Acetyl-L-aspartate  (extracellular)
   Genes: B9J09_RS10400

3. 2-Oxosuccinamate+H2O=>Oxaloacetate+Ammonia, EC 3.5.1.3
   2-Oxosuccinamate + H2O -> Ammonia + Oxaloacetate  (cytoplasmic)
   Genes: B9J09_RS02780

4. L-Aspartate+2-Oxoglutarate<=>Oxaloacetate+L-Glutamate, EC 2.6.1.57
   L-Aspartate + 2-Oxoglutarate <-> Oxaloacetate + L-Glutamate  (cytoplasmic)
   Genes: B9J09_RS00150

5. 2L-Glutamate+NADP+<=>L-Glutamine+2-Oxoglutarate+NADPH+H+, EC 1.4.1.13
   NADP+ + 2 L-Glutamate <-> NADPH + L-Glutamine + H+ + 2-Oxoglutarate  (cytoplasmic)
   Genes: B9J09_RS11565 and B9J09_RS11570

6. L-Alanine+2-Oxoglutarate<=>Pyruvate+L-Glutamate, EC 2.6.1.2
   L-Alanine + 2-Oxoglutarate <-> L-Glutamate + Pyruvate  (cytoplasmic)
   Genes: B9J09_RS03075

7. ATP+L-Glutamate+Ammonia=>ADP+Orthophosphate+L-Glutamine, EC 6.3.1.2
   Ammonia + ATP + L-Glutamate -> L-Glutamine + ADP + Orthophosphate  (cytoplasmic)
   Genes: B9J09_RS05975

8. L-Glutamine+D-Fructose6-phosphate=>L-Glutamate+D-Glucosamine6-phosphate, EC 2.6.1.16
   L-Glutamine + D-Fructose 6-phosphate -> D-Glucosamine 6-phosphate + L-Glutamate  (cytoplasmic)
   Genes: glmS or B9J09_RS07505

9. L-Glutamate+NADP++H2O<=>2-Oxoglutarate+Ammonia+NADPH+H+, EC 1.4.1.4, 1.4.1.3, 1.4.1.13
   NADP+ + L-Glutamate + H2O <-> NADPH + Ammonia + H+ + 2-Oxoglutarate  (cytoplasmic)
   Genes: B9J09_RS11565 and B9J09_RS11570

10. L-Glutamate+NAD++H2O<=>2-Oxoglutarate+Ammonia+NADH+H+, EC 1.4.1.2, 1.4.1.3
   NAD+ + H2O + L-Glutamate <-> Ammonia + NADH + H+ + 2-Oxoglutarate  (cytoplasmic)
   Genes: B9J09_RS04430

11. ATP+L-Aspartate+L-Glutamine+H2O=>AMP+Diphosphate+L-Asparagine+L-Glutamate, EC 6.3.5.4
   L-Glutamine + L-Aspartate + ATP + H2O -> Diphosphate + L-Asparagine + AMP + L-Glutamate  (cytoplasmic)
   Genes: B9J09_RS00495

12. L-Asparagine+H2O=>L-Aspartate+Ammonia, EC 3.5.5.4, 3.5.1.1, 3.5.1.38
   L-Asparagine + H2O -> L-Aspartate + Ammonia  (cytoplasmic)
   Genes: B9J09_RS09205

13. ATP+L-Citrulline+L-Aspartate=>AMP+Diphosphate+N-(L-Arginino)succinate, EC 6.3.4.5
   L-Aspartate + L-Citrulline + ATP -> Diphosphate + N-(L-Arginino)succinate + AMP  (cytoplasmic)
   Genes: B9J09_RS09605

14. N-(L-Arginino)succinate=>Fumarate+L-Arginine, EC 4.3.2.1
   N-(L-Arginino)succinate -> Fumarate + L-Arginine  (cytoplasmic)
   Genes: B9J09_RS09585

15. L-Aspartate+H2O+Oxygen=>Oxaloacetate+Ammonia+Hydrogenperoxide, EC 1.4.3.2, 1.4.3.16
   Oxygen + L-Aspartate + H2O -> Ammonia + Hydrogen peroxide + Oxaloacetate  (cytoplasmic)
   Genes: B9J09_RS05060

16. ATP+L-Aspartate+Ammonia=>AMP+Diphosphate+L-Asparagine, EC 6.3.5.4, 6.3.1.1
   L-Aspartate + Ammonia + ATP -> Diphosphate + L-Asparagine + AMP  (cytoplasmic)
   Genes: B9J09_RS00495

17. GTP+IMP+L-Aspartate=>GDP+Orthophosphate+N6-(1,2-Dicarboxyethyl)-AMP, EC 6.3.4.4
   L-Aspartate + GTP + IMP -> Orthophosphate + GDP + N6-(1,2-Dicarboxyethyl)-AMP  (cytoplasmic)
   Genes: purA

18. N6-(1,2-Dicarboxyethyl)-AMP=>Fumarate+AMP, EC 4.3.2.2
   N6-(1,2-Dicarboxyethyl)-AMP -> Fumarate + AMP  (cytoplasmic)
   Genes: B9J09_RS07100

19. Carbamoylphosphate+L-Aspartate=>Orthophosphate+N-Carbamoyl-L-aspartate, EC 2.1.3.2
   L-Aspartate + Carbamoyl phosphate -> N-Carbamoyl-L-aspartate + Orthophosphate  (cytoplasmic)
   Genes: B9J09_RS09160

20. L-Glutamine+5-Phospho-alpha-D-ribose1-diphosphate+H2O=>5-Phosphoribosylamine+Diphosphate+L-Glutamate, EC 2.4.2.14
   L-Glutamine + H2O + 5-Phospho-alpha-D-ribose 1-diphosphate -> Diphosphate + 5-Phosphoribosylamine + L-Glutamate  (cytoplasmic)
   Genes: B9J09_RS04925

21. 2ATP+L-Glutamine+HCO3-+H2O+H+=>2ADP+Orthophosphate+L-Glutamate+Carbamoylphosphate, EC 6.3.5.5
   L-Glutamine + 2 ATP + H2O + HCO3- + H+ -> 2 ADP + Orthophosphate + L-Glutamate + Carbamoyl phosphate  (cytoplasmic)
   Genes: B9J09_RS09160 and B9J09_RS09165

22. L-Glutamine+H2O=>L-Glutamate+Ammonia, EC 1.4.1.13, 1.4.1.14, 3.5.1.2, 6.3.5.5, 6.3.5.4, 3.5.1.38
   L-Glutamine + H2O -> Ammonia + L-Glutamate  (cytoplasmic)
   Genes: (B9J09_RS11570 and B9J09_RS11565) or B9J09_RS03840 or B9J09_RS02200 or B9J09_RS02915 or (B9J09_RS09160 and B9J09_RS09165) or B9J09_RS00495 or B9J09_RS08285

23. 2-Oxoglutaramate+H2O=>2-Oxoglutarate+Ammonia, EC 3.5.1.3, 3.5.1.111
   2-Oxoglutaramate + H2O -> Ammonia + 2-Oxoglutarate  (cytoplasmic)
   Genes: B9J09_RS02780

Genes: glmS, B9J09_RS07505, B9J09_RS09205, B9J09_RS09605, B9J09_RS07100, B9J09_RS00495, B9J09_RS04925, B9J09_RS10400, B9J09_RS09160, B9J09_RS09165, B9J09_RS11565, B9J09_RS11570, B9J09_RS02780, B9J09_RS05975, B9J09_RS05060, B9J09_RS03075, B9J09_RS00150, B9J09_RS04430, B9J09_RS09585, B9J09_RS03840, B9J09_RS02200, B9J09_RS02915, B9J09_RS08285, purA